Complex: Membrane protein complex (DERL1, NPLOC4, UFD1L, VCP, VIMP)
Species: Homo sapiens
Database: CORUM
Functions: retrograde protein transport, ER to cytosol
Cell line: HeLa cells; HEK293 cells; COS cells
Purification: coimmunoprecipitation; far western blotting; fluorescence microscopy
Reference: PMID 15215856

Subunits (5):
- DERL1 (derlin 1): Derlin-1
- NPLOC4 (NPL4 homolog, ubiquitin recognition factor): Nuclear protein localization protein 4 homolog
- SELENOS (selenoprotein S): Selenoprotein S
- UFD1 (ubiquitin recognition factor in ER associated degradation 1): Ubiquitin recognition factor in ER-associated degradation protein 1
- VCP (valosin containing protein): Transitional endoplasmic reticulum ATPase
